One subsystem of OptFlux repository model iSO783, a genome-scale metabolic model of Shewanella oneidensis MR-1: 16 reactions and 18 genes.

reaction | equation | compartment | EC | gene rule | PMID
aspartate kinase | L Aspartate + ATP ⇌ 4 Phospho L aspartate + ADP | cytosol | 2.7.2.4 | SO3415 or SO4055 or SO3986 or SO3427 | -
aspartate semialdehyde dehydrogenase | L Aspartate 4 semialdehyde + Nicotinamide adenine dinucleotide phosphate + Phosphate ⇌ 4 Phospho L aspartate + H + Nicotinamide adenine dinucleotide phosphate reduced | cytosol | 1.2.1.11 | SO3070 | -
homoserine dehydrogenase NADPH | L Homoserine + Nicotinamide adenine dinucleotide phosphate ⇌ L Aspartate 4 semialdehyde + H + Nicotinamide adenine dinucleotide phosphate reduced | cytosol | 1.1.1.3 | SO4055 or SO3415 | -
dihydrodipicolinate synthase | L Aspartate 4 semialdehyde + Pyruvate → 2 3 Dihydrodipicolinate + H + 2 H2O | cytosol | 4.2.1.52 | SO1879 | -
dihydrodipicolinate reductase NADPH | 2 3 Dihydrodipicolinate + H + Nicotinamide adenine dinucleotide phosphate reduced → Nicotinamide adenine dinucleotide phosphate + 2 3 4 5 Tetrahydrodipicolinate | cytosol | 1.3.1.26 | SO1140 | -
tetrahydropicolinate succinylase | H2O + Succinyl CoA + 2 3 4 5 Tetrahydrodipicolinate → Coenzyme A + N Succinyl 2 L amino 6 oxoheptanedioate | cytosol | 2.3.1.117 | SO1625 | -
succinyldiaminopimelate transaminase | 2 Oxoglutarate + N Succinyl LL 2 6 diaminoheptanedioate ⇌ L Glutamate + N Succinyl 2 L amino 6 oxoheptanedioate | cytosol | 2.6.1.17 | SO0617 | -
homoserine kinase | ATP + L Homoserine → ADP + H + O Phospho L homoserine | cytosol | 2.7.1.39 | SO3414 | -
threonine synthase | H2O + O Phospho L homoserine → Phosphate + L Threonine | cytosol | 4.2.3.1 | SO3413 | -
threonine aldolase | L Threonine ⇌ Acetaldehyde + Glycine | cytosol | 4.1.2.5 | SO3471 or SO3338 | -
Threonyl tRNA synthetase | ATP + L Threonine + tRNA Thr HOX → AMP + Diphosphate + L Threonyl tRNA Thr | cytosol | 6.1.1.3 | SO2299 | -
succinyl diaminopimelate desuccinylase | H2O + N Succinyl LL 2 6 diaminoheptanedioate → LL 2 6 Diaminoheptanedioate + Succinate | cytosol | 3.5.1.18 | SO2471 | -
diaminopimelate epimerase | LL 2 6 Diaminoheptanedioate ⇌ meso 2 6 Diaminoheptanedioate | cytosol | 5.1.1.7 | SO4308 | -
diaminopimelate decarboxylase | meso 2 6 Diaminoheptanedioate + H → CO2 + L Lysine | cytosol | 4.1.1.20 | SO4309 | -
Lysyl tRNA synthetase | ATP + L Lysine + tRNA Lys HOX → AMP + L Lysine tRNA Lys + Diphosphate | cytosol | 6.1.1.6 | SO0992 | -
L allo threonine aldolase | L Allo threonine → Acetaldehyde + Glycine | cytosol | - | SO3338 | -

Genes: SO3070, SO3415, SO4055, SO3986, SO3427, SO4309, SO4308, SO1140, SO1879, SO3414, SO0992, SO2471, SO0617, SO1625, SO3471, SO3338, SO3413, SO2299

Subsystem: Threonine and Lysine Metabolism